vanillyl alcohol
Mus musculus, Comparative Toxicogenomics Database, MeSH C024078

Interactions in context:
- vanillyl alcohol binds to and results in increased activity of OR5D18 protein (PMID 21142015)
